Relations between molecules in a Homo sapiens pathway from PathBank.
These relations were computed from reaction records, so a cited paper may support only one of the underlying steps.

CDO1 catalyses a step that precedes the step catalysed by CSAD [PMID 236774, 17135237, 22718265]; GAD1 [PMID 14514920].
Each of CSAD, GAD1 catalyses a step that precedes the step catalysed by GGT6.
taurine is consumed under control of GGT6.
cysteamine is consumed under control of ADO.
L-cysteine is consumed under control of CDO1 [PMID 14514920].
Each of cysteic acid, L-cysteine-S-dioxide is consumed under control of CSAD, GAD1.
taurine is used to produce 5-L-Glutamyl-taurine.
cysteamine is used to produce hypotaurine.
L-cysteine is used to produce L-cysteine-S-dioxide, cysteamine.
cysteic acid is used to produce taurine.
L-cysteine-S-dioxide is used to produce cysteic acid, hypotaurine.
ADO controls production of hypotaurine.
CDO1 controls production of L-cysteine-S-dioxide.
Each of CSAD, GAD1 controls production of hypotaurine, taurine.
GGT6 controls production of 5-L-Glutamyl-taurine.

Genes (5): ADO, CDO1, CSAD, GAD1, GGT6
Small molecules (7): 5-L-Glutamyl-taurine; L-cysteine; L-cysteine-S-dioxide; cysteamine; cysteic acid; hypotaurine; taurine

Pathway: Taurine and Hypotaurine Metabolism